Reaction: UDPxylose + Quercetin 3-O-glucoside <-> UDP + Quercetin 3-O-[beta-D-xylosyl-(1->2)-beta-D-glucoside] (SABIO-RK)